Impaired, Reproduction
Key event 1991, AOP-Wiki

Level of organisation: Population
Upstream events: Activation, estrogen receptor alpha; Increased, Oocyte Atresia

Part of:
- Estrogen Receptor Alpha Agonism leads to Impaired Reproduction (AOP 445, as adverse outcome)